Caption: Biological response pathways of GN2 (A) and GN18 (B) seeds in response to salt stress. Correlation analysis results of DEPs and DAMs were mapped into a comprehensive metabolic regulation network diagram based on the KEGG pathway. The DEPs and DAMs are marked as circles and rectangles, respectively; red and green indicate upregulation and downregulation, respectively.
Paper: Combined Proteomic and Metabolomic Analysis of the Molecular Mechanism Underlying the Response to Salt Stress during Seed Germination in Barley. Yiyou Chen, et al. Int J Mol Sci. 2022 Sep;23(18):10515. PMC9499682, F7
Pathway figure: Combined Proteomic and Metabolomic Analysis of the Molecular Mechanism Underlying the Response to Salt Stress during Seed Germination in Barley
